A lipid-related gene of Escherichia coli K-12 (LIPID MAPS Proteome Database).

Summary: The lipopolysaccharide of Escherichia coli K-12 consists of two major components: the hydrophobic lipid A moiety inserted into the outer membrane and the phosphorylated core oligosaccharide . [More information is available at EcoCyc: EG11423].
Catalytic Activity: UDP-N-acetyl-alpha-D-glucosamine + lipopolysaccharide = UDP + N-acetyl-alpha-D- glucosaminyllipopolysaccharide.
Function: Adds the terminal N-acetyl-D-glucosamine group on the glucose(II) group of LPS.
Pathway: Bacterial outer membrane biogenesis; LPS core biosynthesis.
Subcellular Location: Membrane; Peripheral membrane protein.
KEGG pathways: Lipopolysaccharide biosynthesis; Metabolic pathways
BioCyc pathways: Lipid A-core biosynthesis; superpathway of lipopolysaccharide biosynthesis
GO function: lipopolysaccharide N-acetylglucosaminyltransferase activity (IEA); transferase activity, transferring glycosyl groups (IMP)
GO process: lipopolysaccharide core region biosynthetic process (IGI)
GO component: membrane (IEA)
Domains: Glyco_trans_9

The entry described above is waaU, lipopolysaccharide core biosynthesis (Escherichia coli K-12).